Lipopolysaccharide biosynthesis in Helicobacter pylori (strain HPAG1)

Class: Bacterial outer membrane biogenesis

Member: 2-dehydro-3-deoxyphosphooctonate aldolase, gene kdsA (HPAG1_0003), UniProt Q1CVF2, EC 2.5.1.55
  D-arabinose 5-phosphate + phosphoenolpyruvate + H2O = 3-deoxy-alpha-D-manno-2-octulosonate-8-phosphate + phosphate [RHEA:14053]
  Location: Cytoplasm
  Evidence for the pathway: by sequence model
Member: 3-deoxy-manno-octulosonate cytidylyltransferase, gene kdsB (HPAG1_0233), UniProt Q1CUS2, EC 2.7.7.38
  3-deoxy-alpha-D-manno-oct-2-ulosonate + CTP = CMP-3-deoxy-beta-D-manno-octulosonate + diphosphate [RHEA:23448]
  Location: Cytoplasm
  Function: Activates KDO (a required 8-carbon sugar) for incorporation into bacterial lipopolysaccharide in Gram-negative bacteria.
  Evidence for the pathway: by sequence model
